Curated chemical-gene interactions, Comparative Toxicogenomics Database
Organism: Falco sparverius

Effects on cell and tissue processes:
- [aroclor 1248 co-treated with Chlorodiphenyl (54% Chlorine) co-treated with the compound] affects bone growth, in Bone and Bones (PMID 12627642)
- [aroclor 1248 co-treated with Chlorodiphenyl (54% Chlorine) co-treated with the compound] affects developmental process, in Bone and Bones (PMID 12627642)

Compound: aroclor 1260 (MeSH C026987)
